long-chain-fatty-acid--CoA ligase acyl coenzyme A synthetase (fadD2, PA3300)

Organism: Pseudomonas aeruginosa PAO1
Location: Cytoplasmic
General function: fatty acid metabolic process, cellular lipid metabolic process, metabolic process
Specific function: alanine-tRNA ligase activity, catalytic activity

Reactions:
octanoate + ATP + coenzyme A => octanoyl-CoA + AMP + diphosphate
Odd-Straight-Chain-234-Sat-FA + ATP + coenzyme A => Odd-Saturated-Fatty-Acyl-CoA + AMP + diphosphate
3-Methyl-Saturated-Fatty-Acids + coenzyme A + ATP => 3-Methyl-Saturated-Fatty-Acyl-CoA + AMP + diphosphate
Long-Chain-Fatty-Acids + coenzyme A + ATP => Long-Chain-Acyl-CoAs + diphosphate + AMP
CPD66-39 + coenzyme A + ATP => Saturated-Fatty-Acyl-CoA + diphosphate + AMP
R2OH-Straight-Chain-234-Sat-FA + ATP + coenzyme A => R2-2OH-Straight-Chain-234-Sat-FA-CoA + AMP + diphosphate
2-Me-Branched-234-Sat-FA + coenzyme A + ATP => 2-Me-Branched-234-Sat-Fatty-Acyl-CoA + diphosphate + AMP

Gene Ontology:
Function: alanine-tRNA ligase activity; catalytic activity
Process: fatty acid metabolic process; cellular lipid metabolic process; metabolic process